gntR1 regulon
Corynebacterium glutamicum ATCC 13032, Abasy Atlas

Regulator gene: cg2783

Activated targets (26):
- cg1069, glyceraldehyde-3-phosphate dehydrogenase: strong evidence
- gntR1 (cg2783), GntR family transcriptional regulator: weak evidence
- cg0658: weak evidence
- siaI (cg2940), ABC transporter ATPase: weak evidence
- cg3335, malic enzyme: strong evidence
- cg2399, glucokinase, transcriptional regulator: weak evidence
- icd (cg0766), isocitrate dehydrogenase: strong evidence
- ddl (cg1493), D-alanyl-alanine synthetase A: weak evidence
- cg0211, oxidoreductase: weak evidence
- rplA (cg0564), 50S ribosomal protein L1: weak evidence
- cg2691, hypothetical protein: weak evidence
- gntR2 (cg1935), GntR family transcriptional regulator: weak evidence
- leuD (cg1488), isopropylmalate isomerase small subunit: weak evidence
- tsaD (cg0687), DNA-binding/iron metalloprotein/AP endonuclease: weak evidence
- leuC (cg1487), isopropylmalate isomerase large subunit: weak evidence
- ptsS (cg2925), enzyme II sucrose protein: strong evidence
- cg1002, hypothetical protein: weak evidence
- cg0286: weak evidence
- pckG (cg3169), phosphoenolpyruvate carboxykinase: strong evidence
- serA (cg1451), D-3-phosphoglycerate dehydrogenase: weak evidence
- cg2725: weak evidence
- cg0770: weak evidence
- cg0751: weak evidence
- cg0082: weak evidence
- uraA (cg2125), uracyl permease: weak evidence
- ptsM (cg1537), glucose-specific enzyme II BC component of PTS: strong evidence

Repressed targets (27):
- cg1642, siderophore-interacting protein: weak evidence
- pgi (cg1780), glucose-6-phosphate isomerase: strong evidence
- cg0291, 3,4-dioxygenase beta subunit: weak evidence
- cg2616, vanillate O-demethylase oxygenase: weak evidence
- cg2733: weak evidence
- prpD1 (cg0796), propionate catabolic protein PRPD: weak evidence
- cg1778, glucose-6-phosphate 1-dehydrogenase: strong evidence
- prpB1 (cg0797), methylisocitric acid lyase: weak evidence
- cg0385, beta-glucosidase N-terminal domain-containing protein: weak evidence
- opcA (cg1779), hypothetical protein: strong evidence
- cg1774, transketolase: strong evidence
- cg1776, transaldolase: strong evidence
- cg1589, hypothetical protein: weak evidence
- sutR (cg0993), regulatory protein, arsR fam: weak evidence
- prpC1 (cg0798), citrate synthase: weak evidence
- cg3399, major facilitator superfamily permease: weak evidence
- pyk (cg2291), pyruvate kinase: strong evidence
- atpC (cg1369), ATP synthase F0F1 subunit epsilon: weak evidence
- gntP (cg3216), gluconate permease: strong evidence
- cg1255, HNH endonuclease: weak evidence
- cg0144, ribitol transporter: weak evidence
- cg0143, mannitol 2-dehydrogenase: weak evidence
- gntV (cg2732), gluconokinase: strong evidence
- sucD (cg2836), succinyl-CoA synthetase subunit alpha: weak evidence
- cg1643, 6-phosphogluconate dehydrogenase: strong evidence
- cg1454, aliphatic sulfonate ABC transporter periplasmic solute-binding protein: weak evidence
- cg2810: weak evidence
